Reactions and enzymes of one metabolic pathway
- formimidoyltetrahydrofolate cyclodeaminase (EC 4.3.1.4) [Homo sapiens FTCD; Mus musculus Ftcd]: 5-formimidoyltetrahydrofolate = 5,10-methenyltetrahydrofolate + NH3
   note: natural substrates
   ids: KEGG R02302; MetaCyc 4.3.1.4-RXN; SABIO-RK 2264; BRENDA BR3426
- glutamate formimidoyltransferase (EC 2.1.2.5) [Homo sapiens FTCD; Mus musculus Ftcd; Arabidopsis thaliana FTCD-L]: 5-formimidoyltetrahydrofolate + L-glutamate = tetrahydrofolate + N-formimidoyl-L-glutamate
   note: natural substrates
   ids: KEGG R02287; MetaCyc GLUTAMATE-FORMIMINOTRANSFERASE-RXN; SABIO-RK 2252; BRENDA BR43944,BS451911
- glycine formimidoyltransferase (EC 2.1.2.4): 5-formimidoyltetrahydrofolate + glycine = tetrahydrofolate + N-formimidoylglycine
   note: natural substrates
   ids: KEGG R02729; MetaCyc GLYCINE-FORMIMINOTRANSFERASE-RXN; BRENDA BR43943
- thymidylate synthase (EC 2.1.1.45) [Homo sapiens TYMS; Mus musculus Tyms; Saccharomyces cerevisiae S288C CDC21; Escherichia coli K-12 thyA; Arabidopsis thaliana THY-1, THY-2; Bacillus subtilis subsp. subtilis str. 168 thyA1, thyA2]: 5,10-methylenetetrahydrofolate + dUMP = dihydrofolate + dTMP
   note: natural substrates
   ids: KEGG R02101; MetaCyc THYMIDYLATESYN-RXN; SABIO-RK 88; BRENDA BR43900,BS319728
- dihydrofolate reductase (EC 1.5.1.3) [Homo sapiens DHFR2, DHFR; Mus musculus Dhfr; Saccharomyces cerevisiae S288C DFR1; Escherichia coli K-12 folA, folM; Arabidopsis thaliana THY-1, THY-2; Bacillus subtilis subsp. subtilis str. 168 dfrA]; thymidylate synthase (FAD) (EC 2.1.1.148): 5,10-methylenetetrahydrofolate + dUMP + NADPH + H+ = dTMP + tetrahydrofolate + NADP+
   note: natural substrates
   ids: KEGG R06613; MetaCyc RXN-8850; SABIO-RK 7840; BRENDA BR47450
- methylenetetrahydrofolate reductase [NAD(P)H] (EC 1.5.1.20) [Saccharomyces cerevisiae S288C MET12; Bacillus subtilis subsp. subtilis str. 168 yitJ]; methylenetetrahydrofolate reductase (ferredoxin) (EC 1.5.7.1): 5-methyltetrahydrofolate + oxidized ferredoxin = 5,10-methylenetetrahydrofolate + reduced ferredoxin + 2 H+
   note: natural substrates, generic, protein
   ids: KEGG R01217; MetaCyc RXN-5061; BRENDA BR48613
- glutamate formimidoyltransferase (EC 2.1.2.5) [Homo sapiens FTCD; Mus musculus Ftcd; Arabidopsis thaliana FTCD-L]: 5-formyltetrahydrofolate + L-glutamate = N-formyl-L-glutamate + tetrahydrofolate
   note: natural substrates
   ids: KEGG R03189; MetaCyc RXN-20716; BRENDA BS320077
- methionine synthase (EC 2.1.1.13) [Homo sapiens MTR; Mus musculus Mtr; Escherichia coli K-12 metH]; 5-methyltetrahydropteroyltriglutamate-homocysteine S-methyltransferase (EC 2.1.1.14) [Saccharomyces cerevisiae S288C MET6; Escherichia coli K-12 metE; Arabidopsis thaliana MS1, MS2, MS3; Bacillus subtilis subsp. subtilis str. 168 metE]: 5-methyltetrahydrofolate + L-homocysteine = tetrahydrofolate + L-methionine
   note: natural substrates
   ids: KEGG R00946; MetaCyc HOMOCYSMETB12-RXN; SABIO-RK 1260; BRENDA BR40552
- glycine hydroxymethyltransferase (EC 2.1.2.1) [Homo sapiens SHMT1, SHMT2; Mus musculus Shmt1, Shmt2; Saccharomyces cerevisiae S288C SHM2, SHM1; Escherichia coli K-12 glyA; Arabidopsis thaliana SHM4, SHM5, SHM6, SHM7, SHM1, SHM2, SHM3; Bacillus subtilis subsp. subtilis str. 168 glyA]: 5,10-methylenetetrahydrofolate + glycine + H2O = tetrahydrofolate + L-serine
   note: natural substrates
   ids: KEGG R00945; MetaCyc GLYOHMETRANS-RXN; SABIO-RK 95; BRENDA BR40573
- trimethylsulfonium-tetrahydrofolate N-methyltransferase (EC 2.1.1.19): trimethylsulfonium + tetrahydrofolate = dimethylsulfide + 5-methyltetrahydrofolate + H+
   note: natural substrates
   ids: KEGG R02573; MetaCyc 2.1.1.19-RXN; BRENDA BR43885
- phosphoribosylglycinamide formyltransferase 1 (EC 2.1.2.2) [Homo sapiens GART; Mus musculus Gart; Saccharomyces cerevisiae S288C ADE8; Escherichia coli K-12 purN; Arabidopsis thaliana PUR3; Bacillus subtilis subsp. subtilis str. 168 purN]: 10-formyltetrahydrofolate + N1-(5-phospho-D-ribosyl)glycinamide = tetrahydrofolate + N2-formyl-N1-(5-phospho-D-ribosyl)glycinamide
   note: natural substrates
   ids: KEGG R04325; MetaCyc GART-RXN; BRENDA BR43941
- phosphoribosylaminoimidazolecarboxamide formyltransferase (EC 2.1.2.3) [Homo sapiens ATIC; Mus musculus Atic; Saccharomyces cerevisiae S288C ADE16, ADE17; Escherichia coli K-12 purH; Bacillus subtilis subsp. subtilis str. 168 purH]: 10-formyltetrahydrofolate + 5-amino-1-(5-phospho-D-ribosyl)imidazole-4-carboxamide = tetrahydrofolate + 5-formamido-1-(5-phospho-D-ribosyl)imidazole-4-carboxamide
   note: natural substrates
   ids: KEGG R04560; MetaCyc AICARTRANSFORM-RXN; SABIO-RK 122; BRENDA BR43942
- glycine hydroxymethyltransferase (EC 2.1.2.1) [Homo sapiens SHMT1, SHMT2; Mus musculus Shmt1, Shmt2; Saccharomyces cerevisiae S288C SHM2, SHM1; Escherichia coli K-12 glyA; Arabidopsis thaliana SHM4, SHM5, SHM6, SHM7, SHM1, SHM2, SHM3; Bacillus subtilis subsp. subtilis str. 168 glyA]; D-alanine 2-hydroxymethyltransferase (EC 2.1.2.7): 5,10-methylenetetrahydrofolate + D-alanine + H2O = tetrahydrofolate + 2-methylserine
   note: natural substrates
   ids: KEGG R01225; MetaCyc D-ALANINE-HYDROXYMETHYLTRANSFERASE-RXN; BRENDA BR43945
- deoxycytidylate 5-hydroxymethyltransferase (EC 2.1.2.8); cytidylate 5-hydroxymethyltransferase (EC 2.1.2.B2): 5,10-methylenetetrahydrofolate + H2O + deoxycytidylate = tetrahydrofolate + 5-hydroxymethyldeoxycytidylate
   note: natural substrates
   ids: KEGG R01669; MetaCyc 2.1.2.8-RXN; BRENDA BR43946
- dihydrofolate reductase (EC 1.5.1.3) [Homo sapiens DHFR2, DHFR; Mus musculus Dhfr; Saccharomyces cerevisiae S288C DFR1; Escherichia coli K-12 folA, folM; Arabidopsis thaliana THY-1, THY-2; Bacillus subtilis subsp. subtilis str. 168 dfrA]; 6,7-dihydropteridine reductase (EC 1.5.1.34) [Homo sapiens QDPR; Mus musculus Qdpr; Escherichia coli K-12 nfsB]: dihydropteroylglutamic acid + NADH = tetrahydropteroylglutamate + NAD+
   note: two-step reaction (see R00936+R02235)   NADP+ (see R00940); natural substrates
   ids: KEGG R00937; BRENDA BS319536_WOP
- aminomethyltransferase (EC 2.1.2.10) [Homo sapiens AMT; Mus musculus Amt; Saccharomyces cerevisiae S288C GCV1; Escherichia coli K-12 gcvT; Arabidopsis thaliana GDCST; Bacillus subtilis subsp. subtilis str. 168 gcvT]: S-aminomethyldihydrolipoylprotein + (6S)-tetrahydrofolate = dihydrolipoylprotein + (6R)-5,10-methylenetetrahydrofolate + NH3
   note: a part step of glycine cleavage system (see R01221, R03425+R04125+R03815); natural substrates, protein
   ids: KEGG R04125; BRENDA BS320028
- 5-methyltetrahydrofolate:corrinoid/iron-sulfur protein Co-methyltransferase (EC 2.1.1.258); [methyl-Co(III) glycine betaine-specific corrinoid protein]-tetrahydrofolate methyltransferase (EC 2.1.1.378); [methyl-Co(III) methoxylated-aromatic-compound-specific corrinoid protein]—tetrahydrofolate methyltransferase (EC 2.1.1.385): 5-Methyltetrahydrofolate + Co(I) corrinoid protein + H+ <=> Methyl-Co(III) corrinoid protein + Tetrahydrofolate
   note: natural substrates, protein
   ids: KEGG R02289
- methionyl-tRNA formyltransferase (EC 2.1.2.9) [Homo sapiens MTFMT; Mus musculus Mtfmt; Saccharomyces cerevisiae S288C FMT1; Escherichia coli K-12 fmt; Bacillus subtilis subsp. subtilis str. 168 fmt]: L-Methionyl-tRNA + 10-Formyltetrahydrofolate <=> Tetrahydrofolate + N-Formylmethionyl-tRNA
   note: natural substrates, nucleotide
   ids: KEGG R03940
- phosphoribosylglycinamide formyltransferase 1 (EC 2.1.2.2) [Homo sapiens GART; Mus musculus Gart; Saccharomyces cerevisiae S288C ADE8; Escherichia coli K-12 purN; Arabidopsis thaliana PUR3; Bacillus subtilis subsp. subtilis str. 168 purN]: 5'-Phosphoribosylglycinamide + 5,10-Methenyltetrahydrofolate + H2O <=> 5'-Phosphoribosyl-N-formylglycinamide + Tetrahydrofolate
   note: natural substrates
   ids: KEGG R04326
- methenyltetrahydrofolate cyclohydrolase (EC 3.5.4.9) [Homo sapiens MTHFD1, MTHFD2L, MTHFD2; Mus musculus Mthfd1, Mthfd2l, Mthfd2; Saccharomyces cerevisiae S288C ADE3, MIS1; Escherichia coli K-12 folD; Arabidopsis thaliana FOLD1, FOLD2, FOLD3, FOLD4; Bacillus subtilis subsp. subtilis str. 168 folD]: 5,10-methenyltetrahydrofolate + H2O = 10-formyltetrahydrofolate
   note: natural substrates
   ids: KEGG R01655; MetaCyc METHENYLTHFCYCLOHYDRO-RXN; SABIO-RK 74; BRENDA BR22746
- methenyltetrahydrofolate cyclohydrolase (EC 3.5.4.9) [Homo sapiens MTHFD1, MTHFD2L, MTHFD2; Mus musculus Mthfd1, Mthfd2l, Mthfd2; Saccharomyces cerevisiae S288C ADE3, MIS1; Escherichia coli K-12 folD; Arabidopsis thaliana FOLD1, FOLD2, FOLD3, FOLD4; Bacillus subtilis subsp. subtilis str. 168 folD]; aminomethyltransferase (EC 2.1.2.10) [Homo sapiens AMT; Mus musculus Amt; Saccharomyces cerevisiae S288C GCV1; Escherichia coli K-12 gcvT; Arabidopsis thaliana GDCST; Bacillus subtilis subsp. subtilis str. 168 gcvT]; no enzyme assigned: 5,10-methenyltetrahydrofolate + H2O = 5-formyltetrahydrofolate
   note: natural substrates
   ids: KEGG R02300; MetaCyc RXN-6321; SABIO-RK 2262; BRENDA BS372118
- formate-tetrahydrofolate ligase (EC 6.3.4.3) [Homo sapiens MTHFD1, MTHFD1L; Mus musculus Mthfd1, Mthfd1l; Saccharomyces cerevisiae S288C ADE3, MIS1; Arabidopsis thaliana THFS]: ATP + formate + tetrahydrofolate = ADP + phosphate + 10-formyltetrahydrofolate
   note: natural substrates
   ids: KEGG R00943; MetaCyc FORMATETHFLIG-RXN; SABIO-RK 51; BRENDA BR140,BS441068
- dihydrofolate reductase (EC 1.5.1.3) [Homo sapiens DHFR2, DHFR; Mus musculus Dhfr; Saccharomyces cerevisiae S288C DFR1; Escherichia coli K-12 folA, folM; Arabidopsis thaliana THY-1, THY-2; Bacillus subtilis subsp. subtilis str. 168 dfrA]: Dihydrofolate + NAD+ <=> Folate + NADH + H+
   note: natural substrates
   ids: KEGG R02235
- methylenetetrahydrofolate dehydrogenase (NAD+) (EC 1.5.1.15) [Homo sapiens MTHFD2L, MTHFD2; Mus musculus Mthfd2l, Mthfd2; Saccharomyces cerevisiae S288C MTD1]; methylenetetrahydrofolate dehydrogenase (NADP+) (EC 1.5.1.5) [Homo sapiens MTHFD1, MTHFD2L; Mus musculus Mthfd1, Mthfd2l; Saccharomyces cerevisiae S288C ADE3, MIS1; Escherichia coli K-12 folD; Arabidopsis thaliana FOLD1, FOLD2, FOLD3, FOLD4; Bacillus subtilis subsp. subtilis str. 168 folD]: 5,10-methylenetetrahydrofolate + NAD+ = 5,10-methenyltetrahydrofolate + NADH + H+
   note: natural substrates
   ids: KEGG R01218; MetaCyc 1.5.1.15-RXN; SABIO-RK 1450; BRENDA BR36891
- methylenetetrahydrofolate dehydrogenase (NAD+) (EC 1.5.1.15) [Homo sapiens MTHFD2L, MTHFD2; Mus musculus Mthfd2l, Mthfd2; Saccharomyces cerevisiae S288C MTD1]; methylenetetrahydrofolate dehydrogenase (NADP+) (EC 1.5.1.5) [Homo sapiens MTHFD1, MTHFD2L; Mus musculus Mthfd1, Mthfd2l; Saccharomyces cerevisiae S288C ADE3, MIS1; Escherichia coli K-12 folD; Arabidopsis thaliana FOLD1, FOLD2, FOLD3, FOLD4; Bacillus subtilis subsp. subtilis str. 168 folD]: 5,10-methylenetetrahydrofolate + NADP+ = 5,10-methenyltetrahydrofolate + NADPH + H+
   note: natural substrates
   ids: KEGG R01220; MetaCyc METHYLENETHFDEHYDROG-NADP-RXN; SABIO-RK 73; BRENDA BR36902,BS454753
- methylenetetrahydrofolate reductase [NAD(P)H] (EC 1.5.1.20) [Saccharomyces cerevisiae S288C MET12; Bacillus subtilis subsp. subtilis str. 168 yitJ]; methylenetetrahydrofolate reductase (NADPH) (EC 1.5.1.53) [Homo sapiens MTHFR; Mus musculus Mthfr; Saccharomyces cerevisiae S288C MET13]; methylenetetrahydrofolate reductase (NADH) (EC 1.5.1.54) [Escherichia coli K-12 metF; Arabidopsis thaliana MTHFR1, MTHFR2]: 5-methyltetrahydrofolate + NADP+ = 5,10-methylenetetrahydrofolate + NADPH + H+
   note: natural substrates
   ids: KEGG R01224; MetaCyc 1.5.1.20-RXN,RXN-21991; SABIO-RK 1453; BRENDA BR36896
- methylenetetrahydrofolate reductase [NAD(P)H] (EC 1.5.1.20) [Saccharomyces cerevisiae S288C MET12; Bacillus subtilis subsp. subtilis str. 168 yitJ]; methylenetetrahydrofolate reductase (NADPH) (EC 1.5.1.53) [Homo sapiens MTHFR; Mus musculus Mthfr; Saccharomyces cerevisiae S288C MET13]; methylenetetrahydrofolate reductase (NADH) (EC 1.5.1.54) [Escherichia coli K-12 metF; Arabidopsis thaliana MTHFR1, MTHFR2]: 5-methyltetrahydrofolate + NAD+ = 5,10-methylenetetrahydrofolate + NADH + H+
   note: natural substrates
   ids: KEGG R07168; MetaCyc 1.5.1.20-RXN_WOP,RXN-22438; SABIO-RK 9210; BRENDA BR36896_WOP
- formyltetrahydrofolate deformylase (EC 3.5.1.10) [Escherichia coli K-12 purU; Arabidopsis thaliana PURU1, PURU2; Bacillus subtilis subsp. subtilis str. 168 purU]: 10-formyltetrahydrofolate + H2O = formate + tetrahydrofolate
   note: This reaction produces formate from formyl-THF, providing the major source of formate for the purT-dependent synthesis of 5'-phosphoribosyl-N-formylglycinamide (FGAR) during aerobic growth. It may also play a role in regulating the 1-carbon pool.; natural substrates
   ids: KEGG R00944; MetaCyc FORMYLTHFDEFORMYL-RXN; SABIO-RK 1259; BRENDA BR22680
- formyltetrahydrofolate dehydrogenase (EC 1.5.1.6) [Homo sapiens ALDH1L1, ALDH1L2; Mus musculus Aldh1l1, Aldh1l2]: 10-formyltetrahydrofolate + NADP+ + H2O = tetrahydrofolate + CO2 + NADPH + H+
   note: natural substrates
   ids: KEGG R00941; MetaCyc FORMYLTETRAHYDROFOLATE-DEHYDROGENASE-RXN; SABIO-RK 1257; BRENDA BR36903
- 5-formyltetrahydrofolate cyclo-ligase (EC 6.3.3.2) [Homo sapiens MTHFS; Mus musculus Mthfs; Saccharomyces cerevisiae S288C FAU1; Escherichia coli K-12 ygfA; Arabidopsis thaliana 5FCL]: ATP + 5-formyltetrahydrofolate = ADP + phosphate + 5,10-methenyltetrahydrofolate
   note: natural substrates
   ids: KEGG R02301; MetaCyc 5-FORMYL-THF-CYCLO-LIGASE-RXN; SABIO-RK 2263; BRENDA BR127,BS453763
- dihydrofolate reductase (EC 1.5.1.3) [Homo sapiens DHFR2, DHFR; Mus musculus Dhfr; Saccharomyces cerevisiae S288C DFR1; Escherichia coli K-12 folA, folM; Arabidopsis thaliana THY-1, THY-2; Bacillus subtilis subsp. subtilis str. 168 dfrA]; pteridine reductase (EC 1.5.1.33): folate + NADPH + H+ = 7,8-dihydrofolate + NADP+
   note: natural substrates
   ids: KEGG R02236; MetaCyc RXN-18357,RXN-22709; SABIO-RK 2207; BRENDA BS461596
- dihydrofolate reductase (EC 1.5.1.3) [Homo sapiens DHFR2, DHFR; Mus musculus Dhfr; Saccharomyces cerevisiae S288C DFR1; Escherichia coli K-12 folA, folM; Arabidopsis thaliana THY-1, THY-2; Bacillus subtilis subsp. subtilis str. 168 dfrA]; pteridine reductase (EC 1.5.1.33); 6,7-dihydropteridine reductase (EC 1.5.1.34) [Homo sapiens QDPR; Mus musculus Qdpr; Escherichia coli K-12 nfsB]: folate + NADPH = 5,6,7,8-tetrahydrofolate + NADP+
   note: two-step reaction (see R00939+R02236)   NAD+ (see R00937); natural substrates
   ids: KEGG R00940; SABIO-RK 1256; BRENDA BS259283
- dihydrofolate reductase (EC 1.5.1.3) [Homo sapiens DHFR2, DHFR; Mus musculus Dhfr; Saccharomyces cerevisiae S288C DFR1; Escherichia coli K-12 folA, folM; Arabidopsis thaliana THY-1, THY-2; Bacillus subtilis subsp. subtilis str. 168 dfrA]: 7,8-dihydrofolate + NADH + H+ = 5,6,7,8-tetrahydrofolate + NAD+
   note: NADPH (see R00939); natural substrates
   ids: KEGG R00936; SABIO-RK 1254; BRENDA BS424618
- dihydrofolate reductase (EC 1.5.1.3) [Homo sapiens DHFR2, DHFR; Mus musculus Dhfr; Saccharomyces cerevisiae S288C DFR1; Escherichia coli K-12 folA, folM; Arabidopsis thaliana THY-1, THY-2; Bacillus subtilis subsp. subtilis str. 168 dfrA]; pteridine reductase (EC 1.5.1.33); 6,7-dihydropteridine reductase (EC 1.5.1.34) [Homo sapiens QDPR; Mus musculus Qdpr; Escherichia coli K-12 nfsB]; methylenetetrahydrofolate dehydrogenase (NADP+) (EC 1.5.1.5) [Homo sapiens MTHFD1, MTHFD2L; Mus musculus Mthfd1, Mthfd2l; Saccharomyces cerevisiae S288C ADE3, MIS1; Escherichia coli K-12 folD; Arabidopsis thaliana FOLD1, FOLD2, FOLD3, FOLD4; Bacillus subtilis subsp. subtilis str. 168 folD]; dihydromonapterin reductase (EC 1.5.1.50) [Escherichia coli K-12 folM]; methylenetetrahydrofolate reductase (NADPH) (EC 1.5.1.53) [Homo sapiens MTHFR; Mus musculus Mthfr; Saccharomyces cerevisiae S288C MET13]: 5,6,7,8-tetrahydrofolate + NADP+ = 7,8-dihydrofolate + NADPH + H+
   note: NADH (see R00936); natural substrates
   ids: KEGG R00939; MetaCyc DIHYDROFOLATEREDUCT-RXN,RXN-19329; SABIO-RK 100; BRENDA BR36900
Gene names in square brackets are Swiss-Prot proteins with that EC number.

Pathway: One carbon pool by folate (KEGG pathway; reactions matched in BKMS-react)